Causal activity model. Organism: Danio rerio.

1. activity of ankfn1a [genetic interaction: PMID 35100349]
   is causally upstream of or within neuromuscular process controlling posture [genetic interaction: PMID 35100349]
2. activity of ankfn1b [genetic interaction: PMID 35100349]
   is causally upstream of or within neuromuscular process controlling posture [genetic interaction: PMID 35100349]
3. activity of ankfn1a [genetic interaction: PMID 35100349]
   is causally upstream of or within thigmotaxis [genetic interaction: PMID 35100349]
4. activity of ankfn1b [genetic interaction: PMID 35100349]
   is causally upstream of or within thigmotaxis [genetic interaction: PMID 35100349]
Other statements:
- ankfn1a
- ankfn1b
- molecular_function
- neuromuscular process controlling posture
- thigmotaxis

Gene products: ankfn1a, ankfn1b

Model: Neuromuscular process controlling posture enabled by ankfn1a ankfn1b Drer